Caption: Proposed model of TCAP and GAPDH interaction, leading to increased cell survival during stress. (A) Under oxidative conditions, GAPDH undergoes NO-S-nitrosylation, where it can then bind to E3 ubiquitin ligase. This protein complex transits to the nucleus, degrading nuclear proteins, resulting in apoptosis [modified from Hara et al. ()]. (B) A proposed TCAP interaction with GAPDH leading to the inhibition of GAPDH binding with E3 ubiquitin ligase, thus preventing its downstream apoptotic actions. The inhibition of this pathway supports increased cell survival under stress. Created with BioRender.com.
Paper: Teneurin and TCAP Phylogeny and Physiology: Molecular Analysis, Immune Activity, and Transcriptomic Analysis of the Stress Response in the Sydney Rock Oyster (Saccostrea glomerata) Hemocytes. Tomer Abramov, et al. Front Endocrinol (Lausanne). 2022;13:891714. PMC9248207, F10
Pathway figure: Teneurin and TCAP Phylogeny and Physiology: Molecular Analysis, Immune Activity, and Transcriptomic Analysis of the Stress Response in the Sydney Rock Oyster (Saccostrea glomerata) Hemocytes
